Glycerophospholipid metabolism in Acinetobacter baumannii (strain AB0057)

Class: Membrane lipid metabolism

Member: Glycerol-3-phosphate dehydrogenase [NAD(P)+], gene gpsA (AB57_2614), UniProt B7I2M0, EC 1.1.1.94
  dihydroxyacetone phosphate + NADH + H(+) => sn-glycerol 3-phosphate + NAD(+) [RHEA:11092]
  dihydroxyacetone phosphate + NADPH + H(+) => sn-glycerol 3-phosphate + NADP(+) [RHEA:11096]
  Location: Cytoplasm
  Function: Catalyzes the reduction of the glycolytic intermediate dihydroxyacetone phosphate (DHAP) to sn-glycerol 3-phosphate (G3P), the key precursor for phospholipid synthesis.
  Evidence for the pathway: by sequence model
